Regulon: mini-ykkC regulon
Species: Pseudomonas fluorescens Pf-5
Database: RegPrecise 3
Biological process: Multidrug resistance
Regulator family: RF01068
Regulog: mini-ykkC - Pseudomonadaceae
Regulator type: RNA regulatory element
Size: 1 genes in 1 operons
Method: comparative genomics reconstruction; positions are relative to the first gene's start codon

Regulated operons:
Operon ykkC1
  Element: CGCGAGGACGACCTC... at -71 (score 42.9)
  ykkC1 (PFL_4408): Quaternary ammonium compound-resistance protein sugE
